# L-Leucyl-tRNA
KEGG compound C02047
Also called: L-Leucyl-tRNA(Leu)

[Properties]
* Formula: C21H32N6O11PR(C5H8O6PR)n

[Reactions]
* Protein <=> L-Leucyl-tRNA (R00166)
* ATP + L-Leucine + tRNA(Leu) <=> AMP + Diphosphate + L-Leucyl-tRNA (R03657, EC 6.1.1.4)
* L-Leucyl-tRNA + Protein <=> tRNA(Leu) + L-Leucyl-protein (R03813, EC 2.3.2.6)
* L-Leucyl-tRNA + L-Phenylalanyl-tRNA(Phe) <=> tRNA(Leu) + tRNA(Phe) + Cyclo(L-leucyl-L-phenylalanyl) (R10334, EC 2.3.2.20)
* 2 L-Leucyl-tRNA <=> 2 tRNA(Leu) + Cyclo(L-leucyl-L-leucyl) (R10336, EC 2.3.2.22)
* L-Leucyl-tRNA + L-Lysyl-protein <=> tRNA(Leu) + L-Leucyl-L-lysyl-protein (R11443, EC 2.3.2.6)
* L-Leucyl-tRNA + L-Arginyl-protein <=> tRNA(Leu) + L-Leucyl-L-arginyl-protein (R11444, EC 2.3.2.6)
* L-Leucyl-tRNA + L-Glutamyl-protein <=> tRNA(Leu) + L-Leucyl-L-glutamyl-protein (R11547, EC 2.3.2.29)
* L-Leucyl-tRNA + L-Aspartyl-protein <=> tRNA(Leu) + L-Leucyl-L-aspartyl-protein (R11548, EC 2.3.2.29)

[Pathways]
* Aminoacyl-tRNA biosynthesis (map00970)

[Cross-references]
* PubChem: 5136
